KIT (v-kit Hardy-Zuckerman 4 feline sarcoma viral oncogene homolog)
Signalling relations curated in SPIKE. Organism: Homo sapiens.

Member of: RTKs (family)
Upstream: MIR221 inhibits (-) KIT [Felli 2005, PMID 16330772] [Igoucheva 2009, PMID 19126397]
Upstream: KITLG activates (+) KIT by physical interaction [Blechman 1993, PMID 7680037] [Lev 1992, PMID 1375232]
Upstream: MYB activates (+) KIT by transcription regulation [Bartley 2001, PMID 11259163]
Upstream: KIT activates (+) KIT by phosphorylation [Serve 1994, PMID 7509796]
Upstream: PRKCB inhibits (-) KIT by phosphorylation [Blume-Jensen 1993, PMID 7693453]
Upstream: SRC activates (+) KIT by phosphorylation [Lennartsson 2003, PMID 12878163]
Upstream: LYN activates (+) KIT by phosphorylation [Liang 2002, PMID 11825908]
Upstream: PRKCA inhibits (-) KIT by phosphorylation [Blume-Jensen 1995, PMID 7539802]
Upstream: PTPN6 regulates (effect not stated) KIT by dephosphorylation [Yi 1993, PMID 7684496]
Upstream: ZBTB16 regulates (effect not stated) KIT by transcription regulation [Filipponi 2007, PMID 17664282]
Upstream: MIR222 inhibits (-) KIT by mrna stability [Felli 2005, PMID 16330772]
Upstream: MIR211 inhibits (-) KIT [Felli 2005, PMID 16330772]
Upstream: TLX1 regulates (effect not stated) KIT by transcription regulation [Brendolan 2005, PMID 15944191]
Downstream: KIT activates (+) GRB2 by physical interaction [Thmmes 1999, PMID 10377264]
Downstream: KIT activates (+) PLC-gamma by physical interaction [Roskoski 2005, PMID 16129412]
Downstream: KIT activates (+) KIT by phosphorylation [Serve 1994, PMID 7509796]
Interacts with: CLTC [PMID 10477727]; CRK [PMID 10477727]; CBL [PMID 8950973]; SOCS1 [PMID 10022833]; BTK [PMID 15007095]; SOCS6 [PMID 14707129]; GRAP (IP) [PMID 8647802, 16713569]; KITLG [PMID 1375232, 7680037]; CBLB [PMID 15315962]; STAT1 [PMID 9355737]; STAT5A [PMID 10358045]; STAT5B [PMID 10358045]; SRC [PMID 10523831]; STAP1 [PMID 10679268]; EPOR (IP) [PMID 7545788, 16713569]; INPP5D [PMID 11071635]; TEC [PMID 10397721]; PTPRU [PMID 10397721]; CRKL [PMID 9092574]; GRB7 [PMID 10377264]; YES1 [PMID 11071635]; CSF2RB [PMID 10358045]; DOK1 [PMID 11825908]; PTPN6 [PMID 9528781]; PTPN11 [PMID 9528781]
Interacts with: RASA1 [PMID 11071635]; PLCG1 (IP) [PMID 11071635, 16129412, 16713569]; PIK3R1 (IP) [PMID 7520444, 16713569]; PIK3R2 [PMID 10022833]; FYN [PMID 9799234]; GRB2 (IP) [PMID 10022833, 10377264, 16713569]; HCK [PMID 11071635]; KIT [PMID 16470226]; KIT [PMID 16470226]; JAK2 [PMID 8611693]; LCK [PMID 9788619]; LYN [PMID 9341198]; GAB2 [PMID 16873377]; GRB10 [PMID 11809791]; MATK [PMID 10022833]